(E,E)-Geranyllinalool
KEGG compound C20681
Also called: (6E,10E)-Geranyllinalool; (6E,10E)-3,7,11,15-Tetramethylhexadeca-1,6,10,14-tetraen-3-ol

[Properties]
* Formula: C20H34O
* Exact mass: 290.261
* Mol weight: 290.4834

[Reactions]
* Geranylgeranyl diphosphate + H2O <=> (E,E)-Geranyllinalool + Diphosphate (R10533, EC 4.2.3.144)
* (E,E)-Geranyllinalool + [Reduced NADPH---hemoprotein reductase] + Oxygen <=> (E,E)-4,8,12-Trimethyltrideca-1,3,7,11-tetraene + But-3-en-2-one + [Oxidized NADPH---hemoprotein reductase] + 2 H2O (R10562, EC 1.14.14.58, 1.14.-.-)

[Pathways]
* Diterpenoid biosynthesis (map00904)
* Biosynthesis of secondary metabolites (map01110)

[Cross-references]
* CAS: 1113-21-9
* PubChem: 172232401
